The pathway of DCs transdifferentiating to osteoclast.DCs and monocytes are derived from a common myeloid progenitor under the stimulation of GM-CSF and IL-4 (for DCs) or M-CSF (for monocytes)
The function of dendritic cells in modulating the host response. Liang Song, et al. Mol Oral Microbiol. ;33(1):13-21. PMC5771978, F2

The pathway of DCs transdifferentiating to osteoclast.DCs and monocytes are derived from a common myeloid progenitor under the stimulation of GM-CSF and IL-4 (for DCs) or M-CSF (for monocytes). Immature cDCs can transdifferentiate to osteoclasts under the influence of M-CSF and RANKL. Thus, cDCs can transdifferentiate into osteoclasts and cause bone resorption in some inflammatory environments such as periodontitis and rheumatoid arthritis.

Text mining of the figure suggests these Homo sapiens genes: CSF1, TNFSF11, IL4, CSF2
